Combination of transcriptomic and metabolomic analyses reveals a JAZ repressor in the jasmonate signaling pathway of Salvia miltiorrhiza
Combination of transcriptomic and metabolomic analyses reveals a JAZ repressor in the jasmonate signaling pathway of Salvia miltiorrhiza. Qian Ge, et al. Sci Rep. 2015;5:14048. PMC4585666, F1

Phenotype of shoots (A) and roots (B) upon treatment. (C) Effects of MeJA on root growth relative to MOCK control. (D) Map of major metabolic pathways relative to secondary metabolaism of S. miltiorrhiz. Red font indicates that metabolite level was changed by more than 1.5-fold (p < 0.05) when compared with untreated control; black, no significant changes; gray, undetectable. Time course of MeJA effects on contents of rosmarinic acid, RA (E) and salvianolic acid, SalB (F) in MOCK seedlings under 0.2% ethanol treatment and in MeJA seedlings under 0.1 mM treatment. *significant at p < 0.05; **highly significant at p < 0.01. (G) proposed biosynthetic pathway for phenolics, beginning with core phenylpropanoid and tyrosine pathways, and leading to 3 major branch pathways: phenolic acid, flavonoids, and lignin (up-regulated genes in red; down-regulated genes in green). ANS, anthocyanin synthase; CAD, cinnamyl alcohol dehydrogenase; CCR, cinnamoyl-CoA reductase; CCoAMT, caffeoyl-CoA O-methyltransferase; CHI, chalcone isomerase; CHS, chalcone synthase; COMT, caffeic acid O-methyltransferase; CYP, cytochrome P450enzymes; CPR, cytochrome P450 reductase; C3′H, coumarate 3′-hydroxylase; C4H, cinnamate 4-hydroxylase; DFR, dihydroflavonol 4-reductase; F3H, flavanone 3-hydroxylase; F3′H, flavonoid 3′-hydroxylase; F5H, ferulate 5-hydroxylase; FLS, flavonol synthase; HCT, hydroxyl cinnamoyl transferase; HPPR, hydroxyl phenylpyruvate reductase; LAR, leucocy anidin reductase; PAL, phenylalanine ammonia lyase; RAS, rosmarinic acid synthase; TAT, tyrosine aminotransferase; 4CL, hydroxycinnamate-CoA ligase. (H) MeJA signal pathway. (I), qRT-PCR verification of DGE tag data for JAZ (Unigene36977); F3H (Unigene54426); TAT1 (Unigene56449); CAD (Unigene37246); CCR1 (Unigene53802); CCoAMT (Unigene39895); RAS (Unigene55331); 4CL1 (Unigene54261); C4H (Unigene53935) and PAL2 (Unigene52119). All data are means of 3 replicates, with error bars indicating SD.

Candidate Homo sapiens genes, from OCR of the figure and alias matching: ECT, MYC, MYB, CAD, AMT, MPG
